Compound: (Z)-Alkanethial oxide
KEGG compound C22415
Also called: (Z)-Alkylidene-lambda4-sulfanone; (Z)-(Alkylidenesulfaniumyl)oxidanide

Reactions:
* (E)-Alk-1-en-1-SO-peroxol <=> (Z)-Alkanethial oxide (R12914, EC 5.3.99.12)
